Regulator: ZNF35 (zinc finger protein 35)
Species: Homo sapiens
Database: CollecTRI2
Regulator class: DNA-binding transcription factor
Content: signed links from curated resources and from text mining of abstracts (ExTRI2); counts in brackets are statements of an increase or a decrease

Activated targets (1):
- TNF (tumor necrosis factor): ExTRI2; PMID 31477804
